Relations of Homo sapiens NLRP3 in Comparative Toxicogenomics Database, through Pathway Commons
Gene-to-gene relations here were derived automatically, often by joining two papers through a shared chemical. They need not mean that one gene acts on the other.

NLRP3 changes the state of CASP1 [PMID 18403674, 26809137, 26901245, 30205151, 30796460, 35190838]; CXCL8 [PMID 28056339]; FGF2 [PMID 28056339]; HMGB1 [PMID 23937860]; IL18 [PMID 32805375, 34510229, 34791735, 35331853]; IL1B [PMID 18403674, 23937860, 26809137, 26901245, 30796460, 32805375 and 3 more]; IL6 [PMID 28056339]; TFPI2 [PMID 28056339].
NLRP3 controls expression of CASP1 [PMID 30796460, 30977640, 32805375, 34238121, 34510229, 35298317]; FASN [PMID 36423729]; HMGCS1 [PMID 36423729]; ICAM1 [PMID 26901245]; IL18 [PMID 30205151, 30796460, 34510229]; IL1B [PMID 30205151, 30796460, 30977640, 32805375, 34238121, 34510229]; MMP13 [PMID 34791735]; MMP3 [PMID 34791735]; PYCARD [PMID 34510229]; SCD [PMID 36423729]; SELE [PMID 26901245]; VCAM1 [PMID 26901245].
NLRP3 has its expression controlled by APP; AS3MT [PMID 35226250]; ATG7 [PMID 34238121]; CHRNA5 [PMID 35131329]; ELAVL1 [PMID 32968928]; ESR1 [PMID 19059307]; GPR4 [PMID 34293432]; GSDMD [PMID 30378427]; HOTAIR [PMID 32968928]; IGF2BP2 [PMID 35226250]; MAPK1 [PMID 24885895]; METTL14 [PMID 35226250]; MIR22 [PMID 30927257]; MIR326 [PMID 32968928]; NFE2L2 [PMID 30835941, 36858639]; NOTCH1 [PMID 33159583]; PRNCR1 [PMID 33049095]; RIPK3 [PMID 34474091]; SCGB1A1 [PMID 33012733]; SIRT1 [PMID 30796460]; TGFB1 [PMID 30165855, 35961541]; TLR4 [PMID 30977640, 34481870]; XBP1 [PMID 30796460].
NLRP3 has its state changed by ABCC1 [PMID 12018890, 23052202, 35226250]; AQP9 [PMID 15336539, 16968895, 19100828, 23563754, 25953102, 35226250]; AS3MT [PMID 35226250]; CSF3 [PMID 22940758, 35226250]; IGF2BP2 [PMID 35226250]; METTL14 [PMID 35226250]; SLC2A1 [PMID 17064664, 35226250].
NLRP3 is affected by (-)-epigallocatechin 3-gallate [PMID 35439536]; (20S)-ginsenoside Rg3 [PMID 34423507]; (S)-ropivacaine [PMID 36858639]; 1,4-phenylenediamine [PMID 31276767]; 1-chloro-2,4-dinitrobenzene [PMID 31276767]; 17beta-estradiol [PMID 30165855]; 3-methyladenine [PMID 30205151, 33217525, 34238121, 34423507]; 4-phenylbutyric acid [PMID 35297523, 36646296]; 7,9-dihydro-1H-purine-2,6,8(3H)-trione [PMID 18604214]; ATP [PMID 18604214, 24149798, 26086368, 26586371, 32721574, 33524445 and 5 more]; Arsenic [PMID 25304211, 32645460]; Arsenic Trioxide [PMID 30237538, 30660605, 35226250]; Atropine [PMID 28138970]; CCCP [PMID 33524445]; CGP 52608 [PMID 28238834]; CH-223191 [PMID 36646296]; Curcumol [PMID 32344006]; Erionite [PMID 23937860]; Fusaric acid [PMID 30582969]; GW 9662 [PMID 34269108]; Glucose [PMID 23647015, 29031534, 30031708, 35961541, 36066211, 37473909]; N-acetyl-L-cysteine [PMID 24885895, 26435000, 26901245, 28004443, 28814068, 30205151 and 11 more]; N-methyl-4-phenylpyridinium [PMID 32968928, 34481870]; Nicotine [PMID 35131329]; Nonylphenol [PMID 35998786].
NLRP3 is affected by Resveratrol [PMID 24149798, 25436977, 31943712]; Rosmarinic Acid [PMID 36863647]; SB 203580 [PMID 28004443, 34510229]; Selenium [PMID 17293063]; Tungsten carbide [PMID 18078969]; U0126 [PMID 34510229]; acrolein [PMID 30205151, 31639409, 34238121, 36055550]; actinomycin D [PMID 23937860]; aflatoxin B1 [PMID 27153756]; all-trans-retinoic acid [PMID 33167477]; allopurinol [PMID 23647015]; anthra[1,9-cd]pyrazol-6(2H)-one [PMID 28004443, 34510229]; apigenin [PMID 36055550]; apocynin [PMID 26901245]; aripiprazole [PMID 31476115]; aristolochic acid A [PMID 33212167]; aucubin [PMID 35961541]; bafilomycin A1 [PMID 32645460]; benzo[a]pyrene [PMID 27901495]; benzo[a]pyrene diol epoxide I [PMID 35297523]; benzo[e]pyrene [PMID 30157460]; bisphenol A [PMID 35439536, 35465754]; bortezomib [PMID 17659339]; butanal [PMID 26079696]; cadmium atom [PMID 33359024, 33559965, 33592257, 34416349, 34510229, 35384154 and 1 more].
NLRP3 is affected by cadmium dichloride [PMID 30796460]; cannabidiol [PMID 27932991, 34269108]; chlorpyrifos [PMID 26435000, 30835941, 33839396]; cisplatin [PMID 25308879, 30842369, 32418911, 34423507, 36341876]; cobalt atom [PMID 18078969, 32805375]; crocidolite asbestos [PMID 23937860, 24885895]; cycloheximide [PMID 26901245]; cyclosporin A [PMID 34681664]; desipramine [PMID 34969174]; dexmedetomidine [PMID 36858639]; dibutyl phthalate [PMID 26586371]; diclofenac [PMID 24747151, 28138970]; doxorubicin [PMID 24885895, 35764897]; endosulfan [PMID 28108160]; ethanol [PMID 28964808, 34474091, 35526736]; flutamide [PMID 28138970]; formaldehyde [PMID 28937961]; fulvestrant [PMID 35439536]; genkwanin [PMID 34481870]; graphene oxide [PMID 33973267]; hydroquinone [PMID 36646296]; icariin [PMID 35532261]; imatinib methanesulfonate [PMID 35190838]; iron molecular entity [PMID 28483490]; isovitexin 8-C-beta-glucoside [PMID 29567563].
NLRP3 is affected by ketoconazole [PMID 28138970]; lipopolysaccharide [PMID 18604214, 22147977, 23430110, 24149798, 24747151, 25613284 and 31 more]; loganin [PMID 37473909]; luteolin [PMID 34217685]; lysophosphatidylcholine [PMID 34293432]; mangiferin [PMID 32420661]; mebendazole [PMID 24747151]; methapyrilene [PMID 30157460]; mono(2-ethylhexyl) phthalate [PMID 31016965, 33159713, 37286014, 37692514]; nickel atom [PMID 23195993, 24768652, 25583101, 31943712]; niclosamide [PMID 33524445]; ozone [PMID 31476115, 33383130]; paracetamol [PMID 24747151, 26690555, 27826632]; patulin [PMID 33217525]; pentanal [PMID 26079696]; perfluorooctanoic acid [PMID 36326898]; phorbol 13-acetate 12-myristate [PMID 23937860]; propanal [PMID 26079696]; pterostilbene [PMID 34474091]; puerarin [PMID 35331853]; pyrrolidine dithiocarbamate [PMID 35190838, 36066211]; quercetin [PMID 23647015, 34791735]; raloxifene hydrochloride [PMID 19059307]; rimonabant [PMID 27932991]; rotenone [PMID 30205151, 30927257].
NLRP3 is affected by silicon dioxide [PMID 18604214, 21602193, 33012733, 34766707, 34969174, 36309172]; sirolimus [PMID 30205151, 32645460]; tamoxifen [PMID 19059307]; taurine [PMID 30237538]; testosterone [PMID 33359661]; tetrachloro-1,4-benzoquinone [PMID 26901245, 30378427]; thapsigargin [PMID 30796460]; triclosan [PMID 32321163, 34681664]; ubiquinone-0 [PMID 36847822].
NLRP3 is in a complex with AS3MT; CASP1 [PMID 10567338, 14681455, 15030775, 20007570, 20303873, 22258606 and 7 more]; METTL14; NLRP12; PYCARD [PMID 10567338, 14681455, 15030775, 20007570, 20303873, 22258606 and 7 more]; RORA.